Organism: Saccharomyces cerevisiae (strain ATCC 204508 / S288c) (Baker's yeast)

Sub-pathway: 2-oxobutanoate from L-threonine
Step 1 of 1: Threonine dehydratase, mitochondrial, gene ILV1 (YER086W), UniProt P00927, EC 4.3.1.19
  L-threonine = 2-oxobutanoate + NH4(+) [RHEA:22108] PMID:3289762
  Cofactors: pyridoxal 5'-phosphate
  Regulation: Isoleucine allosterically inhibits while valine allosterically activates this enzyme.
  Location: Mitochondrion

Sub-pathway: L-isoleucine from 2-oxobutanoate
Step 1 of 4: Acetolactate synthase catalytic subunit, mitochondrial, gene ILV2 (YMR108W), UniProt P07342, EC 2.2.1.6
  2 pyruvate + H(+) => (2S)-2-acetolactate + CO2 [RHEA:25249] PMID:10213630
  2-oxobutanoate + pyruvate + H(+) => (S)-2-ethyl-2-hydroxy-3-oxobutanoate + CO2 [RHEA:27654] PMID:10213630
  Cofactors: Mg(2+), thiamine diphosphate
  Regulation: The regulatory subunit ILV6 stimulates enzymatic activity seven- to tenfold and confers sensitivity to inhibition by valine and activation by ATP.
  Location: Mitochondrion
  Evidence for the pathway: curator inference (PMID:10213630)
Step 1 of 4: Acetolactate synthase small subunit, mitochondrial, gene ILV6 (YCL009C), UniProt P25605
  Location: Mitochondrion
  Function: Regulatory subunit of mitochondrial acetolactate synthase, which catalyzes the first of a series of common steps in the biosynthesis of the branched-chain amino acids. Stimulates activity of the acetolactate synthase catalytic subunit ILV2 seven- to tenfold and confers sensitivity to inhibition by valine and activation by ATP.
  Evidence for the pathway: curator inference (PMID:10213630)
Step 2 of 4: Ketol-acid reductoisomerase, mitochondrial, gene ILV5 (YLR355C), UniProt P06168, EC 1.1.1.86
  (2S)-2-acetolactate + NADPH + H(+) => (2R)-2,3-dihydroxy-3-methylbutanoate + NADP(+) [RHEA:22068] PMID:3027658
  (S)-2-ethyl-2-hydroxy-3-oxobutanoate + NADPH + H(+) => (2R,3R)-2,3-dihydroxy-3-methylpentanoate + NADP(+) [RHEA:13493]
  Cofactors: Mg(2+)
  Location: Mitochondrion
  Evidence for the pathway: curator inference (PMID:3027658)
Step 3 of 4: Dihydroxy-acid dehydratase, mitochondrial, gene ILV3 (YJR016C), UniProt P39522, EC 4.2.1.9
  (2R)-2,3-dihydroxy-3-methylbutanoate => 3-methyl-2-oxobutanoate + H2O [RHEA:24809] PMID:20008079, PMID:27532773
  (2R,3R)-2,3-dihydroxy-3-methylpentanoate => (S)-3-methyl-2-oxopentanoate + H2O [RHEA:27694]
  Cofactors: [2Fe-2S] cluster, Mg(2+)
  Regulation: Catalytic activity is inactivated under iron-limiting conditions.
  Location: Mitochondrion
  Evidence for the pathway: curator inference
Step 4 of 4: Branched-chain-amino-acid aminotransferase, mitochondrial, gene BAT1 (YHR208W), UniProt P38891, EC 2.6.1.42
  4-methyl-2-oxopentanoate + L-glutamate => L-leucine + 2-oxoglutarate [RHEA:18321] PMID:8798704
  (S)-3-methyl-2-oxopentanoate + L-glutamate => L-isoleucine + 2-oxoglutarate [RHEA:24801] PMID:8798704
  3-methyl-2-oxobutanoate + L-glutamate => L-valine + 2-oxoglutarate [RHEA:24813] PMID:8798704
  4-methylsulfanyl-2-oxobutanoate + an L-alpha-amino acid => a 2-oxocarboxylate + L-methionine [RHEA:31763] PMID:18625006
  Cofactors: pyridoxal 5'-phosphate
  Location: Mitochondrion matrix
  Evidence for the pathway: curator inference (PMID:21267457, PMID:8702755, PMID:8798704)
Step 4 of 4: Branched-chain-amino-acid aminotransferase, cytosolic, gene BAT2 (YJR148W), UniProt P47176, EC 2.6.1.42
  L-leucine + 2-oxoglutarate => 4-methyl-2-oxopentanoate + L-glutamate [RHEA:18321] PMID:8798704
  L-isoleucine + 2-oxoglutarate => (S)-3-methyl-2-oxopentanoate + L-glutamate [RHEA:24801] PMID:8798704
  L-valine + 2-oxoglutarate => 3-methyl-2-oxobutanoate + L-glutamate [RHEA:24813] PMID:8798704
  4-methylsulfanyl-2-oxobutanoate + an L-alpha-amino acid => a 2-oxocarboxylate + L-methionine [RHEA:31763] PMID:18625006
  Cofactors: pyridoxal 5'-phosphate
  Location: Cytoplasm
  Function: Cytoplasmic isozyme of branched-chain-amino-acid aminotransferase, which catalyzes the first reaction in the catabolism of the essential branched chain amino acids (BCAAs) leucine, isoleucine, and valine (PubMed:21267457, PubMed:8702755, PubMed:8798704). Catalyzes the formation of methionine from 2-keto-4-methylthiobutyrate (KMTB) in the methionine salvage pathway primarily using BCAAs (leucine, isoleucine, and valine) as well as lysine and proline as the amino donors (PubMed:18625006). Involved in cell cycle regulation (Probable).
  Evidence for the pathway: curator inference (PMID:21267457, PMID:8702755, PMID:8798704)

Pathway: L-isoleucine biosynthesis (amino-acid biosynthesis) in Saccharomyces cerevisiae (strain ATCC 204508 / S288c) (Baker's yeast).
